musk (ZFIN:ZDB-GENE-030131-6458)
Organism: Danio rerio
Type: Gene Ontology causal activity model

Annotated activities:
- musk has identical protein binding [direct assay: PMID 18296487]
- musk acts causally upstream of or within skeletal muscle acetylcholine-gated channel clustering [mutant phenotype: PMID 19285469]
- musk acts causally upstream of or within receptor clustering [mutant phenotype: PMID 17284594]
- musk acts causally upstream of or within axon guidance [mutant phenotype: PMID 29462491]
- musk acts causally upstream of or within synaptic assembly at neuromuscular junction [mutant phenotype: PMID 17284594]
- musk acts causally upstream of or within negative regulation of axon extension [mutant phenotype: PMID 16110513]
- musk acts causally upstream of or within motor neuron axon guidance [mutant phenotype: PMID 15543140]
- musk has protein binding [physical interaction: PMID 18296487]
Other statements:
- musk (located in postsynaptic membrane) [direct assay: PMID 15543140]